Pathway figure: Biosynthetic pathway to mithramycin
Paper: Crystal Structure of Baeyer-Villiger Monooxygenase MtmOIV, the Key Enzyme of the Mithramycin Biosynthetic Pathway. Miranda P. Beam, et al. Biochemistry. ;48(21):4476-4487. PMC2713373, F1

Caption: Biosynthetic pathway to mithramycin. The reaction catalyzed by BVMO MtmOIV yields premithramycin B-lactone, validating the BV mechanism, and is further converted to mithramycin DK (presumably spontaneously). The ketoreductase MtmW catalyzes the final step of mithramycin biosynthesis
